NHP6B (SGD:S000002157)
Organism: Saccharomyces cerevisiae S288C
Type: Gene Ontology causal activity model

Annotated activities:
- NHP6B has DNA binding, bending [PMID 7721780]
- NHP6B acts in RNA polymerase III preinitiation complex assembly [PMID 11287614]
- NHP6B acts in chromatin remodeling [PMID 14739928]
- NHP6B acts in maintenance of transcriptional fidelity during transcription elongation by RNA polymerase III [PMID 16407207]
- NHP6B acts in transcription by RNA polymerase II [PMID 8946917]
- NHP6B has sequence-specific DNA binding [PMID 19158363]
Other statements:
- NHP6B (located in nucleus) [PMID 3169249]